Fenitrothion
Coturnix japonica, Comparative Toxicogenomics Database, MeSH D005278

Fenitrothion results in decreased activity of protein:
- ACHE (PMID 6636207)
